Pathway figure: Inflammatory pathophysiological mechanisms implicated in postpartum depression
Paper: Inflammatory pathophysiological mechanisms implicated in postpartum depression. Jialei Zhu, et al. Front Pharmacol. 2022;13:955672. PMC9669749, F2
Text mining of the figure suggests these Homo sapiens genes: FOXP3, IL6, NLRP3

Caption: The inflammatory mechanisms implicated in postpartum depression and potential predicted markers. The inflammatory mechanisms implicated in postpartum depression include decreased T cell activation, up-regulation of proinflammatory cytokines, activation of kynurenine pathway, and activation of NLRP3 inflammasome. The potential predicted inflammatory markers include increased Treg cells prenatally, upregulation of IL-6 and Hs-CRP at delivery, high DNA methylation at FOXP3 TSDR prenatally, increased IL-8/IL-10 ratio during the third trimester, and high level of quinolinic acid, Kyn, 3-OH-kynurenine and 3-OH-anthranilic acid during pregnancy. Trp, tryptophan; Kyn, kynurenine; Treg cells, regulatory T cells; IL, interleukin; Hs-CRP, high-sensitivity C-reactive protein; DNA, deoxyribonucleic acid; TSDR, Treg-cell-specific demethylated region.
